MNXR186852: reaction in the MetaNetX namespace

Reaction: 2 Reduced flavin + abieta-7,13-dien-18-ol + 2 O2 = 2 Flavin + abieta-7,13-dien-18-oate + 3 H2O
Not balanced or not checked.
Compounds:
- Reduced flavin (MNXM728242; seedM:cpd21035), C12H11N4O2*, charge 0, SMILES [*]N1C2=CC(C)=C(C)C=C2NC2C(=O)NC(=O)N=C21
- abieta-7,13-dien-18-ol (MNXM731892; chebi:29510), C20H32O, charge 0, SMILES CC(C)C1=CC2=CC[C@H]3[C@](C)(CO)CCC[C@]3(C)[C@H]2CC1
- O2 (MNXM735438; chebi:15379), O2, charge 0, SMILES O=O
- Flavin (MNXM729101; seedM:cpd11630), C12H9N4O2*, charge 0, SMILES [*]N1C2=CC(C)=C(C)C=C2N=C2C(=O)NC(=O)N=C21
- abieta-7,13-dien-18-oate (MNXM733987; chebi:35680), C20H29O2, charge -1, SMILES CC(C)C1=CC2=CC[C@@H]3[C@](C)(CCC[C@@]3(C)C(=O)[O-])[C@H]2CC1
- H2O (WATER; mnx:WATER), H2O, charge 0, SMILES [H]O[H]

The same reaction in each source database:
- ModelSEED rxn46395: 2 O2 + Abietol + 2 Reduced flavin = 3 H2O + 3 H+ + Abietate + 2 Flavin
